Organism: Mycobacterium sp. (strain JLS)

Sub-pathway: sulfite from sulfate
Step 1 of 3: Sulfate adenylyltransferase subunit 2, gene cysD (Mjls_3934), UniProt A3Q3I2, EC 2.7.7.4
  sulfate + ATP + H(+) = adenosine 5'-phosphosulfate + diphosphate [RHEA:18133]
  Function: With CysN forms the ATP sulfurylase (ATPS) that catalyzes the adenylation of sulfate producing adenosine 5'-phosphosulfate (APS) and diphosphate, the first enzymatic step in sulfur assimilation pathway. APS synthesis involves the formation of a high-energy phosphoric-sulfuric acid anhydride bond driven by GTP hydrolysis by CysN coupled to ATP hydrolysis by CysD.
  Evidence for the pathway: by sequence model

Pathway: hydrogen sulfide biosynthesis (sulfur metabolism) in Mycobacterium sp. (strain JLS).
